Possible Homo sapiens genes, matched automatically to the figure's text: ATRIP, CLK2, ATR, FANCM, FAAP24, MUS81, EME2, EME1, USP1, ERCC1, SLX4, FANCB, FANCA, FAAP100, HES1, FANCI, FANCD2, FANCC, FANCL, FANCG, FANCE, RMI1, RMI2, UBE2T, FANCF, BLM, FAN1, REV1, POLM, BRCA2, RAD51C, POLI, POLK, RAD51, BRCA1, MLH1, PMS2

Caption: Fanconi anemia pathway of P. xylostella in the 400 Gy/200 Gy group. Red indicates differentially up-regulated proteins; green indicates differentially down-regulated proteins
Paper: Molecular Mechanism of Male Sterility Induced by 60Co γ-Rays on Plutella xylostella (Linnaeus). Shifan Li, et al. Molecules. 2023 Aug;28(15). PMC10420029, F11
Pathway figure: Fanconi anemia pathway of P
